Reaction: H2O + L-Arginine <-> L-Ornithine + Urea (SABIO-RK) (part 2 of 2)

Homo sapiens: arginase (EC 3.5.3.1), ARG2 (P78540), ARG1 (P05089). Source: Arginase from human full-term placenta (PMID 1008818).
  - forward direction; tissue placenta; activated by Mn2+; rate law Michaelis-Menten; pH 9.1, 37 °C; concentration(unknown compound) 0.01 mg/ml, Km(L-Arginine) 0.027 M, concentration(L-Arginine) 0 to 0.1 M, concentration(Mn2+) 0.0025 M
  - forward direction; tissue placenta; activated by Mn2+; inhibited by L-Lysine; rate law Competitive inhibition; pH 9.1, 37 °C; Km(L-Arginine) 0.027 M, concentration(unknown compound) 0.01 mg/ml, concentration(L-Arginine) 0 to 0.1 M, concentration(L-Lysine) 0 to 0.1 M, concentration(Mn2+) 0.0025 M, Ki(L-Lysine) 0.014 M
Macaca fascicularis: arginase (EC 3.5.3.1).
  - forward direction; rate law Michaelis-Menten; pH 9.5, 37 °C; Km(L-Arginine) 0.0074 M, Vmax 1.317e-10 mol s^-1 g^-1, concentration(L-Arginine) 0.0005 to 0.2 M
  - forward direction; rate law Michaelis-Menten; pH 9.5, 37 °C; concentration(L-Arginine) 0.0005 to 0.2 M, Km(L-Arginine) 0.0059 M, Vmax 5.5e-11 mol s^-1 g^-1
  - forward direction; rate law Michaelis-Menten; pH 9.5, 37 °C; concentration(L-Arginine) 0.0005 to 0.2 M, Km(L-Arginine) 0.0069 M, Vmax 7.167e-11 mol s^-1 g^-1
  - forward direction; rate law Product inhibition; pH 9.5, 37 °C; Ki(L-Ornithine) 0.005 M, concentration(L-Ornithine) 0 to 0.1 M, concentration(L-Arginine) 0.01 to 0.05 M
Macaca fascicularis: arginase (EC 3.5.3.1). Source: Properties of arginase from liver of macaca fascicularis: comparison of normals with red blood cell arginase deficient monkeys (PMID 7225081).
  - forward direction; tissue liver; inhibited by L-Lysine; rate law Inhibition; pH 9.5, 37 °C; concentration(L-Lysine) 0 to 0.1 M, concentration(L-Arginine) 0.01 to 0.05 M, Ki(L-Lysine) 0.013 M
  - forward direction; tissue liver; inhibited by L-Lysine; rate law Inhibition; pH 9.5, 37 °C; concentration(L-Lysine) 0 to 0.1 M, concentration(L-Arginine) 0.01 to 0.05 M, Ki(L-Lysine) 0.009 M
  - forward direction; tissue liver; rate law Product inhibition; pH 9.5, 37 °C; Ki(L-Ornithine) 0.006 M, concentration(L-Ornithine) 0 to 0.1 M, concentration(L-Arginine) 0.01 to 0.05 M
Meriones shawi: arginase (EC 3.5.3.1).
  - forward direction; rate law Michaelis-Menten; pH 7.4, 37 °C; concentration(L-Arginine) 0.00025 to 0.008 M, Vmax 4.15e-12 to 4.5e-12 mol s^-1 m^-1, Km(L-Arginine) 0.001071 to 0.001235 M
  - forward direction; rate law Michaelis-Menten; pH 7.4, 37 °C; concentration(L-Arginine) 0 to 0.016 M, Vmax 5.873e-11 to 6.65e-11 mol s^-1 m^-1, Km(L-Arginine) 0.001294 to 0.001564 M
  - forward direction; rate law Michaelis-Menten; pH 7.4, 37 °C; Vmax 1.964e-10 to 2.071e-10 mol s^-1 m^-1, Km(L-Arginine) 0.008837 to 0.009724 M, concentration(L-Arginine) 0 to 0.016 M
Meriones shawi: arginase (EC 3.5.3.1). Source: Identification of two arginase isoenzyme activities along the nephron of Meriones shawi (PMID 9914399).
  - forward direction; tissue nephron; rate law Michaelis-Menten; pH 7.4, 37 °C; concentration(L-Arginine) 0 to 0.035 M, Vmax 2.697e-11 to 2.835e-11 mol s^-1 m^-1, Km(L-Arginine) 0.001325 to 0.001493 M
  - forward direction; tissue nephron; rate law Michaelis-Menten; pH 7.4, 37 °C; Km(L-Arginine) 0.01809 ± 0.01776 M, Vmax 8.462e-11 to 8.668e-11 mol s^-1 m^-1, concentration(L-Arginine) 0 to 0.035 M
Mus musculus: arginase (EC 3.5.3.1).
  - forward direction; rate law Michaelis-Menten; pH 8.3, 4 °C; Km(L-Arginine) 0.0016 ± 0.0009 M, Vmax 0.01285 ± 0.0009834 katal g^-1, concentration(L-Arginine) 6e-06 to 0.01 M
  - forward direction; rate law Michaelis-Menten; pH 8.3, 4 °C; concentration(L-Arginine) 6e-06 to 0.01 M, Vmax 0.0122 ± 0.0005167 katal g^-1, Km(L-Arginine) 0.0022 ± 0.0012 M
  - forward direction; rate law Michaelis-Menten; pH 8.3, 4 °C; Km(L-Arginine) 0.0013 ± 0.00048 M, concentration(L-Arginine) 6e-06 to 0.01 M
  - forward direction; rate law Michaelis-Menten; pH 7.4, 37 °C; concentration(Mn2+) 6e-07 to 0.05 M, Km(Mn2+) 2.52e-05 ± 8.4e-06 M
  - forward direction; rate law Michaelis-Menten; pH 7.4, 37 °C; Km(Mn2+) 3.3e-05 ± 8.2e-06 M, concentration(Mn2+) 6e-07 to 0.05 M
Mus musculus: arginase (EC 3.5.3.1). Source: Characterization of arginase activity from mouse epidermis and its relation to ornithine decarboxylase induction by the tumor-promoting agent, 12-O-tetradecanoylphorbol-13-acetate (PMID 7295793).
  - forward direction; tissue epidermis; pH 9.5, 37 °C; concentration(L-Arginine) 0.085 M, Km(L-Arginine) 0.013 M
Mus musculus: arginase (EC 3.5.3.1), Arg1 (Q61176). Source: pH-Sensitive Control of Arginase by Mn(II) Ions at Submicromolar Concentrations (PMID 1910285).
  - forward direction; tissue liver; activated by Mn2+; concentration(L-Arginine) 0.1 M, Kd(Mn2+) 3e-07 M, concentration(Mn2+) 1e-06 to 3e-06 M
  - forward direction; tissue liver; activated by Mn2+; concentration(L-Arginine) 0.1 M, Kd(Mn2+) 8e-08 M, concentration(Mn2+) 1e-06 to 3e-06 M
Mus musculus: arginase (EC 3.5.3.1), Arg1 (Q61176). Source: Comparison of biochemical properties of liver arginase from streptozocin-induced diabetic and control mice (PMID 2802620).
  - forward direction; tissue liver; rate law Michaelis-Menten; pH 8.3, 4 °C; concentration(L-Arginine) 6e-06 to 0.01 M, Km(L-Arginine) 0.001 ± 0.00032 M
Neurospora crassa: arginase (EC 3.5.3.1), aga-1 (P33280). Source: Purification and characterization of arginase from neurospora crassa (PMID 2953715).
  - forward direction; activated by Mn2+; rate law Michaelis-Menten; pH 9.5, 37 °C; concentration(L-Arginine) 0 to 0.02 M, concentration(Mn2+) 0.001 M, Vmax 0.0435 katal g^-1, Km(L-Arginine) 0.131 M
Oryza sativa: arginase (EC 3.5.3.1).
  - forward direction; rate law Michaelis-Menten; recombinant; 30 °C; concentration(unknown compound) 0.00108 mg/ml, concentration(L-Arginine) 0.03125 to 1 M, concentration(Mn2+) 0.004 M, kcat 490 ± 19 s^-1, Km(L-Arginine) 0.067 ± 0.009 M
  - forward direction; rate law Activation; recombinant; 30 °C; concentration(Mn2+) 0 to 0.001 M, concentration(unknown compound) 0.00108 mg/ml, Activation constant(Mn2+) 1.3e-06 ± 6e-07 M, concentration(L-Arginine) 0.25 M
Plasmodium falciparum: arginase (EC 3.5.3.1), ARG (Q8WPZ7). Source: Structural metal dependency of the arginase from the human malaria parasite Plasmodium falciparum (PMID 15843155).
  - forward direction; rate law Michaelis-Menten; recombinant; pH 8, 37 °C; concentration(L-Arginine) 0.001 to 0.03 M, kcat 96 s^-1, specific enz. activity 0.0005167 ± 0.0001 mol s^-1 g^-1, Km(L-Arginine) 0.013 ± 0.002 M
  - forward direction; inhibited by Borate
  - forward direction; recombinant; pH 8, 37 °C; Ki(L-Ornithine) 0.019 ± 0.003 M, concentration(L-Ornithine) 0.02 to 0.05 M
Rana hexadactyla: arginase (EC 3.5.3.1). Source: Role of arginase in sciatectomized muscle (PMID 6167237).
  - forward direction; tissue gastrocnemius muscle; rate law Michaelis-Menten; pH 9.5, 37 °C; Vmax 1.5e-08 mol s^-1 g^-1, concentration(L-Arginine) 0 to 0.04 M, Km(L-Arginine) 0.005 M
  - forward direction; tissue gastrocnemius muscle; rate law Michaelis-Menten; pH 9.5, 37 °C; concentration(L-Arginine) 0 to 0.04 M, Km(L-Arginine) 0.005 M, Vmax 2.211e-08 mol s^-1 g^-1
Rattus norvegicus: arginase (EC 3.5.3.1).
  - forward direction; rate law Michaelis-Menten; pH 7.4, 30 °C; concentration(L-Arginine) 0 to 0.02 M, Vmax 1.095e-05 ± 4e-07 mol s^-1 g^-1, Km(L-Arginine) 0.0104 ± 0.0011 M
  - forward direction; rate law Michaelis-Menten; pH 9.7, 37 °C; Vmax 3.889e-05 mol s^-1 g^-1, Km(L-Arginine) 0.0135 M, concentration(L-Arginine) 0.001 to 0.024 M
  - forward direction; rate law Hill Cooperativity; pH 7.4, 30 °C; S_half(L-Arginine) 1.44e-05 ± 3.6e-06 M, Vmax 2.333e-08 ± 4.167e-09 mol s^-1 g^-1, concentration(L-Arginine) 3e-06 to 2.5e-05 M, Hill coefficient(L-Arginine) 1
  - forward direction; rate law Hill Cooperativity; pH 7.4, 30 °C; Hill coefficient(L-Arginine) 2.01, concentration(Mn2+) 3e-05 M, S_half(L-Arginine) 6.43e-06 M, Vmax 2.033e-08 mol s^-1 g^-1, concentration(L-Arginine) 2.5e-06 to 2.5e-05 M
  - forward direction; rate law Hill Cooperativity; pH 7.4, 30 °C; Vmax 1.188e-06 ± 2e-08 mol s^-1 g^-1, Hill coefficient(L-Arginine) 1, concentration(L-Arginine) 0 to 0.005 M, S_half(L-Arginine) 0.00158 ± 6e-05 M
  - forward direction; rate law Hill Cooperativity; pH 7.4, 30 °C; S_half(L-Arginine) 0.00094 ± 0.0001 M, concentration(Mn2+) 3e-05 M, concentration(L-Arginine) 0 to 0.005 M, Hill coefficient(L-Arginine) 1, Vmax 1.157e-06 ± 4.333e-08 mol s^-1 g^-1
  - forward direction; rate law Michaelis-Menten; pH 9.7, 37 °C; Km(L-Arginine) 0.00846 ± 0.00135 M, concentration(L-Arginine) 0.001 to 0.05 M
  - forward direction; rate law Noncompetitive product inhibition; pH 7.5, 37 °C; concentration(L-Ornithine) 0.00167 to 0.00333 M, Ki(L-Ornithine) 0.0069 M, concentration(L-Arginine) 0.00417 to 0.0125 M
Rattus norvegicus: arginase (EC 3.5.3.1). Source: Stimulus-secretion coupling of arginine-induced insulin release: metabolism of L-arginine and L-omithine in tumoral islet cells (PMID 2558931).
  - forward direction; tissue RINm5F cell; pH 8.7, 37 °C; concentration(L-Arginine) 0 to 0.005 M, Km(L-Arginine) 0.0067 M
Rattus norvegicus: arginase (EC 3.5.3.1). Source: Transforming growth factor-beta stimulates arginase activity in macrophages. Implications for the regulation of macrophage cytotoxicity (PMID 7636258).
  - forward direction; tissue peritoneal macrophage; activated by TGF-beta; rate law Michaelis-Menten; pH 9.7, 37 °C; concentration(L-Arginine) 0.001 to 0.05 M, concentration(TGF-beta) 1e-05 mg/ml, Km(L-Arginine) 0.00392 ± 0.00032 M
Rattus norvegicus: arginase (EC 3.5.3.1), Arg2 (O08701). Source: Kinetics of manganese reconstitution and thiol group exposition in dialyzed rat mammary gland arginase (PMID 8005350).
  - forward direction; tissue mammary gland; cofactor Mn2+; pH 7.5, 37 °C; concentration(Mn2+) 2.5e-05 to 0.01 M, Km(Mn2+) 0.00028 M
  - forward direction; tissue mammary gland; cofactor Mn2+; pH 7.5, 37 °C; Km(Mn2+) 1.05e-05 M, concentration(Mn2+) 2.5e-05 to 0.01 M
Rattus norvegicus: arginase (EC 3.5.3.1), Arg1 (P07824). Source: Functional consequences of the G235R mutation in liver arginase leading to hyperargininemia (PMID 11883902).
  - forward direction; tissue liver; recombinant; pH 9; concentration(unknown compound) 0.0001 mg/ml, kcat/Km(L-Arginine) 1.2e+05 ± 2e+04 M^-1 s^-1, Km(L-Arginine) 0.0012 ± 0.0002 M, kcat 141 ± 8 s^-1
  - forward direction; tissue liver; kcat 80 ± 9 s^-1, concentration(Enzyme) 0.0001 mg/ml, Km(L-Arginine) 0.001 ± 0.0002 M, kcat/Km(L-Arginine) 8e+04 ± 2000 M^-1 s^-1
  - forward direction; tissue liver; recombinant; pH 7.5; kcat/Km(L-Arginine) 1.6e+04 ± 1000 M^-1 s^-1, concentration(unknown compound) 0.0001 mg/ml, kcat 70 ± 2 s^-1, Km(L-Arginine) 0.0044 ± 0.0002 M
  - forward direction; tissue liver; Km(L-Arginine) 0.0051 ± 0.0004 M, kcat/Km(L-Arginine) 4700 ± 100 M^-1 s^-1, kcat 24 ± 2 s^-1, concentration(Enzyme) 0.0001 mg/ml
Rattus norvegicus: arginase (EC 3.5.3.1), Arg1 (P07824). Source: Structural and functional importance of first-shell metal ligands in the binuclear manganese cluster of arginase I (PMID 12820884).
  - forward direction; tissue liver; rate law Michaelis-Menten; recombinant; pH 9; kcat 250 s^-1, kcat/Km(L-Arginine) 1.79e+05 M^-1 s^-1, concentration(L-Arginine) 0 to 0.06 M, Km(L-Arginine) 0.0014 M
  - forward direction; tissue liver; concentration(L-Arginine) 0 to 0.06 M, kcat 0.012 s^-1, kcat/Km(L-Arginine) 7 M^-1 s^-1, Km(L-Arginine) 0.0016 M
  - forward direction; tissue liver; kcat/Km(L-Arginine) 1500 M^-1 s^-1, Km(L-Arginine) 0.001 M, concentration(L-Arginine) 0 to 0.06 M, kcat 1.5 s^-1
  - forward direction; tissue liver; concentration(L-Arginine) 0 to 0.06 M, Km(L-Arginine) 0.0014 M, kcat/Km(L-Arginine) 50 M^-1 s^-1, kcat 0.07 s^-1
  - forward direction; tissue liver; concentration(L-Arginine) 0 to 0.06 M, kcat/Km(L-Arginine) 3 M^-1 s^-1, kcat 0.003 s^-1, Km(L-Arginine) 0.0011 M
  - forward direction; tissue liver; kcat 0.003 s^-1, Km(L-Arginine) 0.001 M, kcat/Km(L-Arginine) 3 M^-1 s^-1, concentration(L-Arginine) 0 to 0.06 M
  - forward direction; tissue liver; kcat/Km(L-Arginine) 2600 M^-1 s^-1, kcat 6.6 s^-1, concentration(L-Arginine) 0 to 0.06 M, Km(L-Arginine) 0.0025 M
  - forward direction; tissue liver; kcat/Km(L-Arginine) 160 M^-1 s^-1, kcat 0.4 s^-1, concentration(L-Arginine) 0 to 0.06 M, Km(L-Arginine) 0.0025 M
  - forward direction; tissue liver; concentration(L-Arginine) 0 to 0.06 M, kcat 0.2 s^-1, kcat/Km(L-Arginine) 80 M^-1 s^-1, Km(L-Arginine) 0.0025 M
  - forward direction; tissue liver; concentration(L-Arginine) 0 to 0.06 M, Km(L-Arginine) 0.0029 M, kcat/Km(L-Arginine) 2600 M^-1 s^-1, kcat 7.7 s^-1
  - forward direction; tissue liver; concentration(L-Arginine) 0 to 0.06 M, Km(L-Arginine) 0.001 M, kcat 118 s^-1, kcat/Km(L-Arginine) 1.18e+05 M^-1 s^-1
Rattus norvegicus: arginase (EC 3.5.3.1), Arg1 (P07824). Source: The role of mitochondrially bound arginase in the regulation of urea synthesis: studies with [U-15N4]arginine, isolated mitochondria, and perfused rat liver (PMID 15753084).
  - forward direction; tissue liver; rate law Michaelis-Menten; pH 7.4, 30 °C; concentration(L-Arginine) 0 to 0.02 M, Km(L-Arginine) 0.00127 ± 7e-05 M, Vmax 5.667e-07 ± 8.333e-09 mol s^-1 g^-1
Rattus norvegicus: arginase (EC 3.5.3.1), Arg1 (P07824). Source: New kinetic parameters for rat liver arginase measured at near-physiological steady-state concentrations of arginine and Mn2+ (PMID 1590754).
  - forward direction; tissue liver; rate law Hill Cooperativity; pH 7.4, 30 °C; S_half(L-Arginine) 2.11e-05 ± 6.2e-06 M, concentration(L-Arginine) 4e-06 to 3.3e-05 M, Hill coefficient(L-Arginine) 1, Vmax 2.25e-08 ± 4.167e-09 mol s^-1 g^-1
  - forward direction; tissue liver; cofactor Mn2+; rate law Hill Cooperativity; pH 7.4, 30 °C; concentration(Mn2+) 3e-05 M, Hill coefficient(L-Arginine) 2.2, S_half(L-Arginine) 6.04e-06 M, concentration(L-Arginine) 4e-06 to 3.3e-05 M, Vmax 1.9e-08 mol s^-1 g^-1
Rattus norvegicus: arginase (EC 3.5.3.1), Arg1 (P07824). Source: Probing the role of the hyper-reactive histidine residue of arginase (PMID 16266687).
  - forward direction; tissue liver; cofactor Mn2+; kcat 0.5 ± 0.06 s^-1, Km(L-Arginine) 0.0009 ± 0.0001 M, kcat/Km(L-Arginine) 560 ± 60 M^-1 s^-1, concentration(Mn2+) 0.0001 M, concentration(L-Arginine) 0.0005 to 0.04 M
  - forward direction; tissue liver; cofactor Mn2+; concentration(L-Arginine) 0.0005 to 0.04 M, Km(L-Arginine) 0.0011 ± 0.0001 M, kcat/Km(L-Arginine) 45 ± 5 M^-1 s^-1, concentration(Mn2+) 0.0001 M, kcat 0.048 ± 0.007 s^-1
  - forward direction; tissue liver; inhibited by Diethyl pyrocarbonate; cofactor Mn2+; concentration(Diethyl pyrocarbonate) 0 to 0.00015 M, concentration(Enzyme) 0.2 mg/ml, concentration(Mn2+) 0.005 M, rate const. 113 M^-1 s^-1
Rattus norvegicus: arginase (EC 3.5.3.1), Arg1 (P07824). Source: Physico-chemical properties of hepatocyte plasma-membrane-bound arginase (PMID 1725742).
  - forward direction; tissue liver; pH 9.8, 37 °C; Km(L-Arginine) 0.00205 ± 0.00073 M
  - forward direction; tissue liver; pH 9.8, 37 °C; Km(L-Arginine) 0.13 ± 0.0272 M
  - forward direction; tissue liver; pH 9.8, 37 °C; Km(L-Arginine) 0.00234 ± 0.00087 M
Rattus norvegicus: arginase (EC 3.5.3.1), Arg1 (P07824). Source: Assay and kinetics of arginase (PMID 3728959).
  - forward direction; tissue liver; pH 9.5, 25 °C; Km(L-Arginine) 0.0017 M, Hill coefficient(L-Arginine) 1.08, concentration(unknown compound) 6.333e-05 mg/ml, concentration(L-Arginine) 0.0001 to 0.0125 M
Rattus norvegicus: arginase (EC 3.5.3.1), Arg1 (P07824). Source: Differential expression of multiple forms of arginase in cultured cells (PMID 3920503).
  - forward direction; tissue hepatoma cell; pH 9.5, 37 °C; concentration(L-Arginine) 0.0005 to 0.1 M, Km(L-Arginine) 0.0135 M
Rattus norvegicus: arginase (EC 3.5.3.1), Arg1 (P07824). Source: Rat liver arginase: kinetic mechanism, alternate substrates, and inhibitors (PMID 8031143).
  - forward direction; tissue liver; rate law Random Uni Bi; pH 9, 25 °C; Km(L-Arginine) 0.001 ± 0.0001 M, Vmax 0.073 ± 0.002333 mol s^-1 g^-1, kcat/Km(L-Arginine) 2.6e+06 ± 2e+05 M^-1 s^-1
  - forward direction; tissue liver; rate law Competitive product inhibition; pH 9, 25 °C; concentration(L-Arginine) 0.001 M, Ki(L-Ornithine) 0.001 ± 0.0001 M, concentration(L-Ornithine) 0 to 0.005 M
  - forward direction; tissue liver; rate law Competitive product inhibition; pH 9, 25 °C; Ki(Urea) 0.88 ± 0.09 M, concentration(L-Arginine) 0.001 M, concentration(Urea) 0 to 2 M
  - forward direction; tissue liver; inhibited by L-Lysine; rate law Competitive inhibition; pH 9, 25 °C; Ki(L-Lysine) 0.00093 ± 8e-05 M, concentration(L-Arginine) 0.001 M
  - forward direction; tissue liver; inhibited by Borate; rate law Noncompetitive inhibition; pH 9, 25 °C; Ki(Borate) 0.001 ± 0.0001 M, concentration(L-Arginine) 0.001 M, Ki(Borate) 0.00026 ± 3e-05 M, concentration(Borate) 0 to 0.0005 M
Rattus norvegicus: arginase (EC 3.5.3.1), Arg1 (P07824). Source: Inhibition of rat liver arginase by an intermediate in NO biosynthesis, NG-hydroxy-L-arginine: implications for the regulation of nitric oxide biosynthesis by arginase (PMID 8037711).
  - forward direction; tissue liver; rate law Michaelis-Menten; pH 9; concentration(L-Arginine) 0.0001 to 0.02 M, Km(L-Arginine) 0.001 to 0.0017 M
  - forward direction; tissue liver; inhibited by N(omega)-Hydroxy-L-arginine; rate law Competitive inhibition; pH 9; concentration(N(omega)-Hydroxy-L-arginine) 2e-05 to 0.00014 M, Ki(N(omega)-Hydroxy-L-arginine) 4.2e-05 ± 4.4e-06 M, Km(L-Arginine) 0.001 to 0.0017 M, concentration(L-Arginine) 0.0001 to 0.02 M
  - forward direction; tissue liver; inhibited by N(omega)-amino-L-Arginine; rate law Competitive inhibition; pH 9; concentration(L-Arginine) 0.0001 to 0.02 M, Ki(N(omega)-amino-L-Arginine) 0.0047 ± 0.0002 M, Km(L-Arginine) 0.001 to 0.0017 M
  - forward direction; tissue liver; inhibited by N(omega)-Allyl-L-arginine; rate law Competitive inhibition; pH 9; Ki(N(omega)-Allyl-L-arginine) 0.0058 ± 0.0003 M, concentration(L-Arginine) 0.0001 to 0.02 M, Km(L-Arginine) 0.001 to 0.0017 M
  - forward direction; tissue liver; inhibited by delta-Guanidinovaleric acid; rate law Competitive inhibition; pH 9; Km(L-Arginine) 0.001 to 0.0017 M, Ki(delta-Guanidinovaleric acid) 0.0139 ± 0.0021 M, concentration(L-Arginine) 0.0001 to 0.02 M
  - forward direction; tissue liver; inhibited by (2S)-2-Amino-5-(4,5-dihydro-1H-imidazol-2-ylamino)pentanoic acid; rate law Competitive inhibition; pH 9; Km(L-Arginine) 0.001 to 0.0017 M, Ki((2S)-2-Amino-5-(4,5-dihydro-1H-imidazol-2-ylamino)pentanoic acid) 0.049 ± 0.0114 M, concentration(L-Arginine) 0.0001 to 0.02 M
  - forward direction; tissue liver; inhibited by N(omega)-methyl-L-Arginine; rate law Competitive inhibition; pH 9; concentration(L-Arginine) 0.0001 to 0.02 M, Ki(N(omega)-methyl-L-Arginine) 0.0752 ± 0.0205 M, Km(L-Arginine) 0.001 to 0.0017 M
  - forward direction; tissue liver; inhibited by N(omega)-Methoxy-L-arginine; rate law Competitive inhibition; pH 9; concentration(L-Arginine) 0.0001 to 0.02 M, Km(L-Arginine) 0.001 to 0.0017 M, Ki(N(omega)-Methoxy-L-arginine) 0.0985 ± 0.023 M
  - forward direction; tissue liver; inhibited by trans-Cyclohexyl-L-arginine; rate law Competitive inhibition; pH 9; Ki(trans-Cyclohexyl-L-arginine) 0.0207 ± 0.0051 M, concentration(L-Arginine) 0.0001 to 0.02 M, Km(L-Arginine) 0.001 to 0.0017 M
  - forward direction; tissue liver; rate law Product inhibition; pH 9; Ki(L-Ornithine) 0.001 M, concentration(L-Arginine) 0.0001 to 0.02 M
Rattus norvegicus: arginase (EC 3.5.3.1), Arg1 (P07824). Source: L-arginine binding to liver arginase requires proton transfer to gateway residue His141 and coordination of the guanidinium group to the dimanganese(II,II) center (PMID 9622506).
  - forward direction; tissue liver; inhibited by L-Citrulline; concentration(L-Citrulline) 0.0012 M, concentration(Enzyme) 3.7 mg/ml, Kd(L-Citrulline) 0.001 M
  - forward direction; tissue liver; inhibited by N-(omega)-Hydroxyarginine; concentration(Enzyme) 3 to 6 mg/ml, IC50(N-(omega)-Hydroxyarginine) 0 to 5e-05 M
  - forward direction; tissue liver; inhibited by N-(omega)-Hydroxyarginine; IC50(N-(omega)-Hydroxyarginine) 0 to 2e-05 M, concentration(Enzyme) 3 to 6 mg/ml
  - forward direction; tissue liver; inhibited by L-Lysine; IC50(L-Lysine) 0 to 0.002 M, concentration(Enzyme) 3 to 6 mg/ml
  - forward direction; tissue liver; pH 7.5; Km(L-Arginine) 0.0023 M, concentration(unknown compound) 26 mg/ml
  - forward direction; tissue liver; pH 9; concentration(unknown compound) 26 mg/ml, Km(L-Arginine) 0.0014 M
  - forward direction; tissue liver; Km(L-Arginine) 0.019 M
  - forward direction; tissue liver; Km(L-Arginine) 0.04 M
  - forward direction; tissue liver; inhibited by L-Lysine; rate law Competitive inhibition; pH 7.5; Ki(L-Lysine) 0.006 to 0.007 M
  - forward direction; tissue liver; inhibited by L-Lysine; rate law Competitive inhibition; pH 9; Ki(L-Lysine) 0.001 M
  - forward direction; tissue liver; inhibited by L-Lysine; Ki(L-Lysine) 0.028 M
  - forward direction; tissue liver; inhibited by L-Lysine; Ki(L-Lysine) 0.001 M
Saccharomyces cerevisiae: arginase (EC 3.5.3.1).
  - forward direction; recombinant; pH 9.8, 30 °C; Km(L-Arginine) 0.0065 M, concentration(L-Arginine) 0 to 0.025 M
Saccharomyces cerevisiae: arginase (EC 3.5.3.1), CAR1 (P00812). Source: The purification and characterization of arginase from saccharomyces cerevisiae (PMID 2404017).
  - forward direction; rate law Michaelis-Menten; pH 9.5, 30 °C; concentration(L-Arginine) 0 to 0.05 M, Km(L-Arginine) 0.0157 ± 0.0013 M, specific enz. activity 0.01475 ± 0.001 mol s^-1 g^-1, concentration(unknown compound) 0.0003 mg/ml, Vmax 0.01479 ± 0.0005067 katal g^-1
Squalus acanthias: arginase (EC 3.5.3.1). Source: Subcellular location of glutamine synthetase and urea cycle enzymes in liver of spiny dogfish (squalus acanthias) (PMID 6123510).
  - forward direction; tissue liver; pH 9.7, 37 °C; concentration(L-Arginine) 0 to 0.1 M, Km(L-Arginine) 0.0012 M
Sus scrofa: arginase (EC 3.5.3.1), ARG1 (Q95JC8). Source: Biochemical characterization of the arginine degrading enzymes arginase and arginine deiminase and their effect on nitric oxide production (PMID 12118186).
  - forward direction; tissue liver; rate law Michaelis-Menten; pH 7.2, 37 °C; concentration(L-Arginine) 5e-05 to 0.0004 M, Km(L-Arginine) 0.045 ± 0.01 M, Vmax 5e-05 ± 0.0001667 mol s^-1 g^-1, specific enz. activity 8.334e-05 katal l^-1
Sus scrofa: arginase (EC 3.5.3.1), ARG1 (Q95JC8). Source: Evidence for increased anionic arginase activity in pig enterocytes during developmet (PMID 8932535).
  - forward direction; tissue enterocyte; rate law Michaelis-Menten; pH 8.3; concentration(L-Arginine) 0 to 0.03 M, Km(L-Arginine) 0.0116 ± 0.0006 M, Vmax 7.194e-09 ± 2.444e-09 mol s^-1 g^-1
  - forward direction; tissue enterocyte; rate law Michaelis-Menten; pH 8.3; Vmax 1.875e-08 ± 3.833e-09 mol s^-1 g^-1, concentration(L-Arginine) 0 to 0.02 M, Km(L-Arginine) 0.0045 ± 0.0009 M
  - forward direction; tissue enterocyte; rate law Michaelis-Menten; pH 8.3; concentration(L-Arginine) 0 to 0.02 M, Km(L-Arginine) 0.006 ± 0.0007 M, Vmax 2.79e-07 ± 1.317e-08 mol s^-1 g^-1
  - forward direction; tissue enterocyte; rate law Michaelis-Menten; pH 8.3; Km(L-Arginine) 0.0073 ± 0.0009 M, Vmax 1.126e-07 ± 2.514e-08 mol s^-1 g^-1, concentration(L-Arginine) 0 to 0.025 M
Sus scrofa: arginase (EC 3.5.3.1), ARG1 (Q95JC8). Source: Compartmentation and kinetics of urea cycle enzymes in porcine enterocytes (PMID 9734336).
  - forward direction; tissue enterocyte; pH 7.5, 37 °C; Vmax 0.1188 ± 0.01 mol s^-1 g^-1, Km(L-Arginine) 0.00746 ± 0.00052 M, concentration(L-Arginine) 0.001 to 0.03 M
  - forward direction; tissue enterocyte; pH 7.5, 37 °C; Km(L-Arginine) 0.00709 ± 0.00058 M, concentration(L-Arginine) 0.001 to 0.03 M, Vmax 0.03217 ± 0.002333 mol s^-1 g^-1
  - forward direction; tissue liver; pH 7.5, 37 °C; concentration(L-Arginine) 0.001 to 0.03 M, Km(L-Arginine) 0.00338 ± 0.00026 M, Vmax 51.2 ± 4.267 mol s^-1 g^-1
Tinca tinca: guanidinobutyrase (EC 3.5.3.7). Source: An arginine regulated gamma-guanidobutyrate ureahydrolase from tench liver (Tinca tinca L.) (PMID 1380333).
  - forward direction; tissue liver; rate law Michaelis-Menten; pH 9.5, 30 °C; Vmax 6.533e-05 mol s^-1 g^-1, Km(L-Arginine) 1 to 2 M, concentration(L-Arginine) 0.008 to 0.25 M
Xenopus laevis: arginase (EC 3.5.3.1), arg1 (P30759). Source: Kinetic properties of arginase from xenopus laevis (PMID 6816505).
  - forward direction; tissue liver; rate law Michaelis-Menten; concentration(L-Arginine) 0 to 0.25 M, Km(L-Arginine) 0.029 ± 0.0021 M
  - forward direction; tissue liver; Ki(L-Ornithine) 0.004 M, concentration(L-Arginine) 0.25 M, concentration(L-Ornithine) 0.005 to 0.02 M
  - forward direction; tissue liver; inhibited by L-Lysine; pH 8; concentration(L-Lysine) 0.005 to 0.02 M, Ki(L-Lysine) 0.004 M, concentration(L-Arginine) 0.25 M
  - forward direction; tissue liver; rate law Michaelis-Menten; Km(L-Arginine) 0.042 ± 0.0005 M, concentration(L-Arginine) 0 to 0.25 M